Chitosan Oligosaccharides Alleviate H2O2-stimulated Granulosa Cell Damage via HIF-1A Signaling Pathway
Chitosan Oligosaccharides Alleviate H2O2-stimulated Granulosa Cell Damage via HIF-1α Signaling Pathway. Ziwei Yang, et al. Oxid Med Cell Longev. 2022;2022:4247042. PMC8993563, F9

COS attenuated oxidative and inflammatory injury in H2O2-stimulated KGN cells. The protective effects of COS were manifested in inactivating the HIF-1α-VEGF signaling pathway, attenuating OS, decreasing the production of inflammatory cytokines, and improving mitochondrial damage caused by H2O2 in KGN cells.
